Kinetic measurements of one enzymatic reaction
Escherichia coli: long-chain-fatty-acid---CoA ligase (EC 6.2.1.3). Source: Functional role of fatty acyl-coenzyme A synthetase in the transmembrane movement and activation of exogenous long-chain fatty acids. Amino acid residues within the ATP/AMP signature motif of Escherichia coli FadD are required for enzyme activity and fatty acid transport (PMID 12034706).
  - forward direction; rate law Michaelis-Menten; recombinant; pH 7.5, 37 °C; kcat/Km(ATP) 223 M^-1 s^-1, concentration(Coenzyme A) 0.0005 M, kcat 0.029 s^-1, Km(ATP) 0.00013 M, concentration(Oleate) 1e-05 M, concentration(ATP) 5e-05 to 0.0025 M, Vmax 3.752e-07 mol s^-1 g^-1
  - forward direction
Escherichia coli: long-chain-fatty-acid---CoA ligase (EC 6.2.1.3), fadD (P69451). Source: Mutational analysis of a fatty acyl-coenzyme A synthetase signature motif identifies seven amino acid residues that modulate fatty acid substrate specificity (PMID 9030548).
  - forward direction; recombinant; pH 7.5, 35 °C; Vmax 4.867e-06 mol s^-1 g^-1, concentration(ATP) 0.0025 M, Km(Oleate) 2.2e-06 M, concentration(Coenzyme A) 0.0005 M, concentration(Oleate) 0 to 1e-05 M
Rattus norvegicus: long-chain-fatty-acid---CoA ligase (EC 6.2.1.3), Acsl4 (O35547). Source: Long-chain acyl-CoA synthetase isoforms differ in preferences for eicosanoid species and long-chain fatty acids (PMID 28209804).
  - forward direction; cofactor Mg2+; rate law Michaelis-Menten; recombinant; 37 °C; Vmax 0.03943 ± 0.001317 mol s^-1 g^-1, concentration(Oleate) 2.5e-06 to 0.0001 M, concentration(ATP) 0.01 M, Km(Oleate) 1.67e-05 ± 1.9e-06 M, concentration(Coenzyme A) 0.0006 M, concentration(Mg2+) 0.015 M
  - forward direction; cofactor Mg2+; rate law Michaelis-Menten; recombinant; 37 °C; Vmax 0.007767 ± 0.0001833 mol s^-1 g^-1, concentration(Oleate) 2.5e-06 to 0.0001 M, Km(Oleate) 3.6e-06 ± 4e-07 M, concentration(Mg2+) 0.015 M, concentration(Coenzyme A) 0.0006 M, concentration(ATP) 0.01 M
Rattus norvegicus: long-chain-fatty-acid---CoA ligase (EC 6.2.1.3), Acsl5 (O88813). Source: Long-chain acyl-CoA synthetase isoforms differ in preferences for eicosanoid species and long-chain fatty acids (PMID 28209804).
  - forward direction; cofactor Mg2+; rate law Michaelis-Menten; recombinant; 37 °C; concentration(ATP) 0.01 M, concentration(Mg2+) 0.015 M, Vmax 0.0621 ± 0.0007333 mol s^-1 g^-1, Km(Oleate) 6.3e-06 ± 3e-07 M, concentration(Coenzyme A) 0.0006 M, concentration(Oleate) 2.5e-06 to 0.0001 M
Rattus norvegicus: long-chain-fatty-acid---CoA ligase (EC 6.2.1.3), Acsl1 (P18163). Source: Long-chain acyl-CoA synthetase isoforms differ in preferences for eicosanoid species and long-chain fatty acids (PMID 28209804).
  - forward direction; cofactor Mg2+; rate law Michaelis-Menten; recombinant; 37 °C; Vmax 0.03482 ± 0.0018 mol s^-1 g^-1, concentration(Oleate) 2.5e-06 to 0.0001 M, concentration(Mg2+) 0.015 M, concentration(Coenzyme A) 0.0006 M, Km(Oleate) 6.7e-06 ± 1.4e-06 M, concentration(ATP) 0.01 M
  - forward direction; cofactor Mg2+; rate law Michaelis-Menten; recombinant; 37 °C; Vmax 0.04345 ± 0.00105 mol s^-1 g^-1, concentration(Mg2+) 0.015 M, concentration(Coenzyme A) 0.0006 M, Km(Oleate) 1.47e-05 ± 1.2e-06 M, concentration(Oleate) 2.5e-06 to 0.0001 M, concentration(ATP) 0.01 M
Rattus norvegicus: long-chain-fatty-acid---CoA ligase (EC 6.2.1.3), Acsl6 (P33124). Source: Characterization of recombinant long-chain rat acyl-CoA synthetase isoforms 3 and 6: identification of a novel variant of isoform 6 (PMID 15683247).
  - forward direction; tissue brain; cofactor Mg2+; recombinant; 37 °C; concentration(ATP) 0.01 M, concentration(Mg2+) 0.008 M, Km(Oleate) 3e-06 M, concentration(Coenzyme A) 0.00025 M, Vmax/Km(Oleate) 0.85 l g^-1 s^-1, concentration(unknown compound) 0.002 mg/ml, Vmax 2.55e-06 mol s^-1 g^-1
  - forward direction; tissue brain; cofactor Mg2+; recombinant; 37 °C; Km(Oleate) 5.3e-06 M, Vmax/Km(Oleate) 3.167 l g^-1 s^-1, concentration(Mg2+) 0.008 M, concentration(ATP) 0.01 M, concentration(unknown compound) 0.001 mg/ml, Vmax 1.813e-05 mol s^-1 g^-1, concentration(Coenzyme A) 0.00025 M
Rattus norvegicus: long-chain-fatty-acid---CoA ligase (EC 6.2.1.3), Acsl6 (P33124). Source: Long-chain acyl-CoA synthetase isoforms differ in preferences for eicosanoid species and long-chain fatty acids (PMID 28209804).
  - forward direction; cofactor Mg2+; rate law Michaelis-Menten; recombinant; 37 °C; Vmax 0.0373 ± 0.0005833 mol s^-1 g^-1, concentration(Coenzyme A) 0.0006 M, concentration(Oleate) 2.5e-06 to 0.0001 M, concentration(Mg2+) 0.015 M, Km(Oleate) 4.4e-06 ± 3e-07 M, concentration(ATP) 0.01 M
Rattus norvegicus: long-chain-fatty-acid---CoA ligase (EC 6.2.1.3), Acsl3 (Q63151). Source: Characterization of recombinant long-chain rat acyl-CoA synthetase isoforms 3 and 6: identification of a novel variant of isoform 6 (PMID 15683247).
  - forward direction; tissue brain; cofactor Mg2+; recombinant; 37 °C; concentration(Mg2+) 0.008 M, concentration(Coenzyme A) 0.00025 M, Vmax 3.998e-05 mol s^-1 g^-1, Vmax/Km(Oleate) 7.833 l g^-1 s^-1, Km(Oleate) 5.1e-06 M, concentration(ATP) 0.01 M, concentration(unknown compound) 0.0005 mg/ml
Rattus norvegicus: long-chain-fatty-acid---CoA ligase (EC 6.2.1.3), Acsl3 (Q63151). Source: Long-chain acyl-CoA synthetase isoforms differ in preferences for eicosanoid species and long-chain fatty acids (PMID 28209804).
  - forward direction; cofactor Mg2+; rate law Michaelis-Menten; recombinant; 37 °C; concentration(Mg2+) 0.015 M, Km(Oleate) 5.3e-06 ± 6e-07 M, concentration(ATP) 0.01 M, concentration(Coenzyme A) 0.0006 M, concentration(Oleate) 2.5e-06 to 0.0001 M, Vmax 0.03515 ± 0.0008667 mol s^-1 g^-1

Reaction: ATP + Coenzyme A + Oleate <-> Diphosphate + AMP + Oleoyl-CoA (SABIO-RK)
MetaNetX Reaction: MNXR151341
Rhea Reaction: 33610
MetaCyc Reaction: RXN-9644